One subsystem of STM_v1_0, a genome-scale metabolic model of Salmonella enterica subsp. enterica serovar Typhimurium str. LT2: 8 reactions and 9 genes.

reaction | equation | compartment | EC | gene rule | PMID
Isocitrate lyase | Isocitrate => Glyoxylate + Succinate | cytosol | 4.1.3.1 | aceA [STM4184] | -
Malate synthase | Acetyl-CoA + Glyoxylate + H2O => Coenzyme A + H+ + L-Malate | cytosol | 2.3.3.9 | aceB [STM4183] | -
Malic enzyme (NAD) | L-Malate + Nicotinamide adenine dinucleotide => CO2 + Nicotinamide adenine dinucleotide - reduced + Pyruvate | cytosol | 1.1.1.38, 1.1.1.39 | sfcA [STM1566] | -
Malic enzyme (NADP) | L-Malate + Nicotinamide adenine dinucleotide phosphate => CO2 + Nicotinamide adenine dinucleotide phosphate - reduced + Pyruvate | cytosol | 1.1.1.40 | maeB [STM2472] | -
Inorganic diphosphatase | H2O + Diphosphate => H+ + 2 Phosphate | cytosol | 3.6.1.1 | ppa [STM4414] or ppx [STM2502] or surE [STM2927] | -
Inorganic triphosphatase | H2O + Inorganic triphosphate => H+ + Phosphate + Diphosphate | cytosol | 3.6.1.25 | surE [STM2927] or ppx [STM2502] | -
Phosphoenolpyruvate carboxylase | CO2 + H2O + Phosphoenolpyruvate => H+ + Oxaloacetate + Phosphate | cytosol | 4.1.1.31 | ppc [STM4119] | -
Phosphoenolpyruvate carboxykinase | ATP + Oxaloacetate => ADP + CO2 + Phosphoenolpyruvate | cytosol | 4.1.1.49 | pckA [STM3500] | -

Subsystem: Anaplerotic Reactions